a holo [BryD polyketide synthase] (cpd48631) in ModelSEED biochemistry

formula C14H26N3O8PR2S, charge 0; SMILES *[NH2+][C@@H](COP(=O)([O-])OCC(C)(C)[C@@H](O)C(=O)NCCC(=O)NCCS)C(*)=O

MetaCyc BryD-PKS

Formed in:
- a 3,5,7-trihydroxy-10-[(4Z)-4-(2-methoxy-2-oxoethylidene)-6-[(1E,6E)-8-methoxy-3,3-dimethyl-4,8-dioxo-6-[(2S,4R,5R)-2,4,5-trihydroxyhexyl]octa-1,6-dien-1-yl]oxan-2-yl]-8,8-dimethyl-9-oxodecanoyl-[BryD PKS] <=> bryostatin 0 + a holo [BryD polyketide synthase] (rxn57716)
Consumed in:
- 2 NADPH + 3 H+ + a holo [BryD polyketide synthase] + a malonyl-[BryP acyl-carrier protein] + a 5-hydroxy-8-[(4Z)-4-(2-methoxy-2-oxoethylidene)-6-[(1E,6E)-8-methoxy-3,3-dimethyl-4,8-dioxo-6-[(2S,4R,5R)-2,4,5-trihydroxyhexyl]octa-1,6-dien-1-yl]oxan-2-yl]-6,6-dimethyl-3,7-dioxooctanoyl-[BryC PKS] <=> 2 NADP + CO2 + a holo [BryC polyketide synthase] + a holo [BryP acyl-carrier protein] (rxn57428)